A possible model for FT/TSF-mediated stomatal opening
TWIN SISTER OF FT, GIGANTEA, and CONSTANS Have a Positive But Indirect Effect on Blue Light-Induced Stomatal Opening in Arabidopsis. Eigo Ando, et al. Plant Physiol. 2013 Jul;162(3):1529-1538. PMC3707529, F6

A possible model for FT/TSF-mediated stomatal opening. The photoperiodic pathway is shown with representative components. The blue light signaling pathway between phototropins and the H+-ATPase is shown with a blue arrow. Arrows and T-bars indicate positive and negative regulation, respectively. Dotted arrows represent input and output of the circadian clock. Gene names in red represent components that were directly analyzed in this study. ELF3 and FT were described previously (). TFs represents transcription factors working downstream of FT and TSF, such as an AP1. Gray lines indicate regulatory mechanisms that are reported in previous works. White arrows show a contribution to stomatal opening, and the thickness of the arrows represents the possible degree of the contribution (for details, see text).

Possible Homo sapiens genes, matched automatically to the figure's text: TNFSF14, CLOCK, ELF3
